MNXR185867: reaction in the MetaNetX namespace

Reaction: AMP (MNXM728294) = ACP (MNXM740696) + L-glutamyl-5'-AMP (MNXM747803)
Not balanced or not checked.
Compounds:
- AMP (MNXM728294; chebi:456215), C10H12N5O7P, charge -2, SMILES NC1=NC=NC2=C1N=CN2[C@@H]1O[C@H](COP(=O)([O-])[O-])[C@@H](O)[C@H]1O
- ACP (MNXM740696; seedM:cpd11493)
- L-glutamyl-5'-AMP (MNXM747803; chebi:144941), C15H20N6O10P, charge -1, SMILES NC1=NC=NC2=C1N=CN2[C@@H]1O[C@H](COP(=O)([O-])OC(=O)[C@@H]([NH3+])CCC(=O)[O-])[C@@H](O)[C@H]1O

The same reaction in each source database:
- ModelSEED rxn44673: ACP + (L-glutamyl)adenylate = AMP + H+
